kaempferol
organism not stated, Comparative Toxicogenomics Database, MeSH C006552

Interactions in context:
- kaempferol inhibits the reaction [Tetrachlorodibenzodioxin results in increased activity of AHR protein] (PMID 14646185)
- kaempferol inhibits the reaction [SLCO2B1 protein results in increased uptake of estrone sulfate] (PMID 23794501)
- kaempferol inhibits the reaction [XDH protein alternative form results in increased chemical synthesis of Uric Acid] (PMID 19231354)
- kaempferol inhibits the reaction [XDH protein alternative form results in increased reduction of bis(2,9-dimethyl-1,10-phenanthroline)copper(II)] (PMID 19231354)

Effects on cell and tissue processes:
- kaempferol inhibits the reaction [IL1B protein results in increased protein K63-linked ubiquitination], in HEK293 Cells (PMID 30769083)
- kaempferol affects reactive nitrogen species metabolic process (PMID 15832817)
- [kaempferol affects reactive nitrogen species metabolic process] which results in decreased abundance of Nitrogen Oxides (PMID 15832817)
- [kaempferol binds to Nitric Oxide] which results in increased reactive nitrogen species metabolic process (PMID 15832817)
- [kaempferol binds to Peroxynitrous Acid] which results in increased reactive nitrogen species metabolic process (PMID 15832817)
